Dieldrin
Oncorhynchus mykiss, Comparative Toxicogenomics Database, MeSH D004026

Interactions in context:
- Dieldrin binds to and results in increased activity of ESR1 protein (PMID 9460653)
